# Valine--tRNA ligase, mitochondrial (VARS2, UniProt Q5ST30)

Organism: Homo sapiens
EC: 6.1.1.9

## Reactions catalysed
Adenosine triphosphate + L-Valine + tRNA(Val) => Adenosine monophosphate + Pyrophosphate + L-Valyl-tRNA(Val)